# LfaR regulon

Organism: Erwinia carotovora subsp. atroseptica SCRI1043
Source: RegPrecise 3
Regulator type: Transcription factor
Regulation mode: repressor
Size: 3 genes in 2 operons
Method: comparative genomics reconstruction; positions are relative to the first gene's start codon

Regulated operons:
- lfaT-aguA. Sites: ATGACAAAGTTTTCAT at -295 (score 5.3); ATGAAAATGTTTTCAA at -217 (score 5.6); ATGAAAATGTTCTGAT at -95 (score 4.6). Genes: lfaT (ECA1967): Hexuronate-like transporter; aguA (ECA1968): Predicted Alpha-glucuronidase (EC 3.2.1.139), glycoside hydrolase family 31.
- lfaR. Sites: ATCAGAACATTTTCAT at -241 (score 4.7); TTGAAAACATTTTCAT at -119 (score 5.3); ATGAAAACTTTGTCAT at -41 (score 5.2). Genes: lfaR (ECA1966): Transcriptional regulator for sugar utilization, LacI family.

Biological process: Sugar utilization
Regulator family: LacI
Regulator locus tag: ECA1966
Regulog: LfaR - Enterobacteriales
